Category: OTU domain containing
Organism: Homo sapiens
Source: HGNC, mainclass

Members (17):
- ALG13, OTUB1, OTUB2, OTUD1, OTUD3, OTUD4, OTUD5, OTUD6A, OTUD6B, OTUD7A, OTUD7B, OTULIN, OTULINL, TNFAIP3, VCPIP1, YOD1, ZRANB1